Menaquinone biosynthesis in Proteus mirabilis (strain HI4320)

Class: Quinol/quinone metabolism

Member: o-succinylbenzoate synthase, gene menC (PMI1742), UniProt B4EZ39, EC 4.2.1.113
  (1R,6R)-6-hydroxy-2-succinyl-cyclohexa-2,4-diene-1-carboxylate = 2-succinylbenzoate + H2O [RHEA:10196]
  Cofactors: a divalent metal cation
  Function: Converts 2-succinyl-6-hydroxy-2,4-cyclohexadiene-1-carboxylate (SHCHC) to 2-succinylbenzoate (OSB).
  Evidence for the pathway: by sequence model
Member: 2-succinyl-5-enolpyruvyl-6-hydroxy-3-cyclohexene-1-carboxylate synthase, gene menD (PMI1745), UniProt B4EZ42, EC 2.2.1.9
  isochorismate + 2-oxoglutarate + H(+) = 5-enolpyruvoyl-6-hydroxy-2-succinyl-cyclohex-3-ene-1-carboxylate + CO2 [RHEA:25593]
  Cofactors: Mg(2+), Mn(2+), thiamine diphosphate
  Evidence for the pathway: by sequence model

Sub-pathway: menaquinol from 1,4-dihydroxy-2-naphthoate
Step 2 of 2: Ubiquinone/menaquinone biosynthesis C-methyltransferase UbiE, gene ubiE (PMI3536), UniProt B4EWC9, EC 2.1.1.163, 2.1.1.201
  a 2-demethylmenaquinol + S-adenosyl-L-methionine = a menaquinol + S-adenosyl-L-homocysteine + H(+) [RHEA:42640]
  a 2-methoxy-6-(all-trans-polyprenyl)benzene-1,4-diol + S-adenosyl-L-methionine = a 5-methoxy-2-methyl-3-(all-trans-polyprenyl)benzene-1,4-diol + S-adenosyl-L-homocysteine + H(+) [RHEA:28286]
  Evidence for the pathway: by sequence model
